MNXR200223: reaction in the MetaNetX namespace

Reaction: (2R,3S)-tartrate + H(+) = (R)-glycerate + CO2
Mass and charge balanced.
EC numbers: 4.1.1.M27

The same reaction in each source database:
- MetaCyc RXN-23710: meso-tartrate + H+ => D-glycerate + CO2
